Ntrk1 (MGI:MGI:97383)
GO-CAM causal activity model. Organism: Mus musculus.

Annotated activities:
- Ntrk1 acts causally upstream of or within behavioral response to formalin induced pain [mutant phenotype: PMID 24760869]
- Ntrk1 acts causally upstream of or within protein phosphorylation [direct assay: PMID 11877420]
- Ntrk1 acts causally upstream of or within innervation [mutant phenotype: PMID 24760869]
- Ntrk1 acts causally upstream of or within peptidyl-tyrosine autophosphorylation [sequence orthology: PMID 27655914]
- Ntrk1 acts causally upstream of or within nervous system development [direct assay: PMID 12810599]
- Ntrk1 acts causally upstream of or within neuron development [sequence orthology: PMID 27655914]
- Ntrk1 acts causally upstream of or within protein autophosphorylation [sequence orthology: PMID 19029245]
- Ntrk1 acts causally upstream of or within mechanoreceptor differentiation (occurs in fibula; results in acquisition of features of mechanoreceptor cell) [mutant phenotype: PMID 15376326]
- Ntrk1 acts causally upstream of or within cellular response to nerve growth factor stimulus [direct assay: PMID 24760869]
- Ntrk1 acts causally upstream of or within cellular response to growth factor stimulus [sequence orthology: PMID 19029245]
- Ntrk1 acts causally upstream of or within nerve growth factor signaling pathway [direct assay: PMID 7854358]
- Ntrk1 acts causally upstream of or within B cell differentiation (results in acquisition of features of B cell) [mutant phenotype: PMID 15459109]
- Ntrk1 acts causally upstream of or within neuron projection development [sequence orthology: PMID 27655914]
- Ntrk1 acts causally upstream of or within nerve growth factor signaling pathway (occurs in sympathetic neuron) [genetic interaction: PMID 24270184]
- Ntrk1 acts causally upstream of or within negative regulation of neuron apoptotic process (occurs in superior cervical ganglion) [genetic interaction: PMID 11731452]
- Ntrk1 has protein binding; input Coro1a [physical interaction: PMID 24270184]
- Ntrk1 has protein binding; input Ngfr; occurs in spinal cord [physical interaction: PMID 16049186]
- Ntrk1 has protein binding; input Ppp2r5d; occurs in spinal cord [physical interaction: PMID 19029245]
- Ntrk1 has protein binding; input Ppp2ca; occurs in spinal cord [physical interaction: PMID 19029245]
- Ntrk1 has protein binding; input Ppp2ca; occurs in forebrain [physical interaction: PMID 19029245]
- Ntrk1 has protein binding; input Ppp2r5d; occurs in forebrain [physical interaction: PMID 19029245]
- Ntrk1 has protein binding; input Sqstm1; occurs in dorsal root ganglion; occurs in sensory neuron [physical interaction: PMID 17389358]
- Ntrk1 has protein binding; input Ppp2ca; occurs in dorsal root ganglion [physical interaction: PMID 19029245]
- Ntrk1 has protein binding; input Ngfr; occurs in dorsal root ganglion [physical interaction: PMID 16049186]
- Ntrk1 has protein binding; input Ndn; occurs in spinal cord [physical interaction: PMID 16049186]
- Ntrk1 has protein binding; input Ndn; occurs in dorsal root ganglion [physical interaction: PMID 16049186]
- Ntrk1 has protein binding; input Ppp2r5d; occurs in dorsal root ganglion [physical interaction: PMID 19029245]
- Ntrk1 has protein tyrosine kinase activity [sequence orthology: PMID 19029245]
- Ntrk1 has transmembrane receptor protein tyrosine kinase activity [sequence orthology: PMID 27655914]
Other statements:
- Ntrk1 (located in axon (part of sympathetic neuron)) [direct assay: PMID 24270184]
- Ntrk1 (located in cell surface) [direct assay: PMID 24760869]
- Ntrk1 (located in cytoplasm (part of CNS neuron (sensu Vertebrata); part of trigeminal ganglion)) [direct assay: PMID 10207144]
- Ntrk1 (located in cytoplasm (part of neuron; part of spinal component of peripheral nervous system)) [direct assay: PMID 11551509]
- Ntrk1 (located in early endosome (part of sympathetic neuron)) [direct assay: PMID 24270184]
- Ntrk1 (located in early endosome) [direct assay: PMID 24760869]
- Ntrk1 (located in late endosome) [direct assay: PMID 24760869]
- Ntrk1 (located in plasma membrane) [sequence orthology: PMID 27655914]
- Ntrk1 (part of signaling receptor complex) [sequence orthology: PMID 23382219]